# accDA

Organism: Bacillus subtilis 168
Source: DBTBS 4.1

Genes
Genes Synonyms Direction Genome position Function COG ID
accD yttI - 2988693..2989565 COG0777I
accA
- 2987731..2988708 COG0825I

Operon evidence: Genome analysis
Reference:

Promoters

Binding factor Regulation Location Absolute position Binding seq.(cis-element) Experimental evidence
Spo0A Positive ND ND ND Molle V, et al. (2003): GS CH

Terminator

Terminator sequence Absolute position Position from stop codon Free energy [kcal/mol] Downstream of
GTAAACTAAATAAACGTGAAGCCTTTGGCTCACGTTTATTTTTTGTGAC
              >>>>>>>>>   <<<<<<<<
2987706..2987725
6..25
-11.4
accA
